Organism: Arabidopsis thaliana
Source: PlantGSEA

Genes (67):
- AT4G30940 (BTB/POZ domain with WD40/YVTN repeat-like protein)
- AT4G28650 (Leucine-rich repeat transmembrane protein kinase family protein)
- AT4G17240 (structural maintenance of chromosomes protein)
- AT4G27050 (F-box/RNI-like superfamily protein)
- ADR1-L1 (ADR1-like 1)
- FRS9 (FAR1-related sequence 9)
- LHCB5 (light harvesting complex of photosystem II 5)
- AT4G00610 (DNA-binding storekeeper protein-related transcriptional regulator)
- AOP1 (2-oxoglutarate (2OG) and Fe(II)-dependent oxygenase superfamily protein)
- BSL1 (BRI1 suppressor 1 (BSU1)-like 1)
- APT4 (adenine phosphoribosyl transferase 4)
- AT4G21640 (Subtilase family protein)
- AT4G19240 (uncharacterized protein)
- AT4G33490 (Eukaryotic aspartyl protease family protein)
- AT4G16490 (ARM repeat superfamily protein)
- AT4G16000 (uncharacterized protein)
- RK3 (receptor kinase 3)
- AT4G31140 (O-Glycosyl hydrolases family 17 protein)
- FAD6 (fatty acid desaturase 6)
- AT4G10080 (uncharacterized protein)
- AT4G28780 (GDSL-like Lipase/Acylhydrolase superfamily protein)
- PUX5 (serine/threonine protein phosphatase 2A 55 kDa regulatory subunit B prime gamma)
- AT4G32080 (uncharacterized protein)
- AT4G22390 (F-box associated ubiquitination effector family protein)
- AT4G31880 (transcriptional regulator)
- AT4G16970 (Protein kinase superfamily protein)
- AT4G39060 (LOW protein: coatomer subunit alpha-1-like protein)
- AT4G03090 (sequence-specific DNA binding transcription factor ATNDX)
- CSLB06 (cellulose synthase-like B6)
- AT4G00750 (S-adenosyl-L-methionine-dependent methyltransferases superfamily protein)
- MOS6 (ARM repeat superfamily protein)
- AOP3 (2-oxoglutarate-dependent dioxygenase)
- AT4G37235 (Uncharacterized protein family (UPF0497))
- VPS22 (EAP30/Vps36 family protein)
- AT4G22180 (F-box protein (DUF295))
- FCA (flowering time control protein FCA)
- AT4G17410 (DWNN domain, a CCHC-type zinc finger)
- AT4G08170 (Inositol 1,3,4-trisphosphate 5/6-kinase family protein)
- AT4G14805 (Bifunctional inhibitor/lipid-transfer protein/seed storage 2S albumin superfamily protein)
- AT4G07524 (Ras-related small GTP-binding family protein)
- CNGC13 (cyclic nucleotide-gated channel 13)
- AT4G02320 (Plant invertase/pectin methylesterase inhibitor superfamily)
- AT4G38780 (pre-mRNA-processing-splicing factor-like protein)
- EDA34 (Calcium-binding EF-hand family protein)
- AT4G33390 (WEAK CHLOROPLAST MOVEMENT UNDER BLUE LIGHT-like protein (DUF827))
- AT4G17910 (transferases, transferring acyl groups)
- AMT1;1 (ammonium transporter 1;1)
- FAR1 (fatty acid reductase 1)
- AT4G01810 (Sec23/Sec24 protein transport family protein)
- AT4G08190 (P-loop containing nucleoside triphosphate hydrolases superfamily protein)
- AT4G06479 (nucleic acid binding / zinc ion binding protein)
- AT4G08760 (uncharacterized protein)
- AT4G00420 (Double-stranded RNA-binding domain (DsRBD)-containing protein)
- IIL1 (isopropyl malate isomerase large subunit 1)
- GSO1 (Leucine-rich repeat transmembrane protein kinase)
- AT4G13710 (Pectin lyase-like superfamily protein)
- AT4G33290 (F-box and associated interaction domains-containing protein)
- PDIL5-4 (PDI-like 5-4)
- AT4G28410 (Tyrosine transaminase family protein)
- AT4G27745 (Yippee family putative zinc-binding protein)
- AT4G05553 (zinc knuckle (CCHC-type) family protein)
- AT4G05170 (basic helix-loop-helix (bHLH) DNA-binding superfamily protein)
- AT4G13230 (Late embryogenesis abundant protein (LEA) family protein)
- AT4G17580 (Bax inhibitor-1 family protein)
- scpl30 (serine carboxypeptidase-like 30)
- AT4G01000 (Ubiquitin-like superfamily protein)
- WRKY32 (WRKY DNA-binding protein 32)

Increased genes Exhibiting Significant CNP in in Ler relative to Col (TableS1 PubmedID:17579518)

Gene set: VAUGHN_CNP_LER/COL_UP
Cytosine methylation of repetitive sequences is widespread in plant genomes, occurring in both symmetric (CpG and CpNpG) as well as asymmetric sequence contexts. We used the methylation-dependent restriction enzyme McrBC to profile methylated DNA using tiling microarrays of Arabidopsis Chromosome 4 in two distinct ecotypes, Columbia and Landsberg erecta. We also used comparative genome hybridization to profile copy number polymorphisms. Repeated sequences and transposable elements (TEs), especially long terminal repeat retrotransposons, are densely methylated, but one third of genes also have low but detecTable methylation in their transcribed regions. While TEs are almost always methylated, genic methylation is highly polymorphic, with half of all methylated genes being methylated in only one of the two ecotypes. A survey of loci in 96 Arabidopsis accessions revealed a similar degree of methylation polymorphism. Within-gene methylation is heriTable, but is lost at a high frequency in segregating F2 families. Promoter methylation is rare, and gene expression is not generally affected by differences in DNA methylation. Small interfering RNA are preferentially associated with methylated TEs, but not with methylated genes, indicating that most genic methylation is not guided by small interfering RNA. This may account for the instability of gene methylation, if occasional failure of maintenance methylation cannot be restored by other means
Authors: Liming Lai and Xijin Ge
Collection: Literature
